Developmental Gene Discovery in a Hemimetabolous Insect: De Novo Assembly and Annotation of a Transcriptome for the Cricket Gryllus bimaculatus
Developmental Gene Discovery in a Hemimetabolous Insect: De Novo Assembly and Annotation of a Transcriptome for the Cricket Gryllus bimaculatus . Victor Zeng, et al. PLoS One. 2013;8(5):e61479. PMC3646015, F6

(A) The de novo transcriptome assembly of G. bimaculatus newly identifies most members of the hedgehog pathway (red), from which only the hedgehog ligand (blue) was previously known (GenBank accession AB044709). (B) The transcriptome also adds significant sequence data to the fragments of many genes in the Hippo signaling pathway that had been previously identified (green). Seven genes of the known pathway were not identified in the transcriptome (yellow, white), two of which lack any sequence data in GenBank (white). GenBank accessions for previously identified sequences are as follows: discs overgrown (dco): AB443442; expanded (ex): AB378099; warts (wts): AB300574; cyclin E (cycE): AB378067; hippo (hpo): AB378070; inhibitor of apoptosis protein (diap1): AB378071; mob as tumor suppressor (mats): AB378072; yorkie (yki): AB378076; scaffold protein salvador (sav): AB378074; Merlin (Mer): AB378073; Kibra: DC445461.

Possible Homo sapiens genes, matched automatically to the figure's text: SMO, SUFU, WG
